Pathway: L-arginine biosynthesis
Organism: Roseiflexus sp. (strain RS-1)

Class: Amino-acid biosynthesis

Sub-pathway: L-arginine from L-ornithine and carbamoyl phosphate
Step 2 of 3: Argininosuccinate synthase, gene argG (RoseRS_4058), UniProt A5V0J9, EC 6.3.4.5
  L-citrulline + L-aspartate + ATP = 2-(N(omega)-L-arginino)succinate + AMP + diphosphate + H(+) [RHEA:10932]
  Location: Cytoplasm
  Evidence for the pathway: by sequence model
Step 3 of 3: Argininosuccinate lyase, gene argH (RoseRS_2403), UniProt A5UVX7, EC 4.3.2.1
  2-(N(omega)-L-arginino)succinate = fumarate + L-arginine [RHEA:24020]
  Location: Cytoplasm
  Evidence for the pathway: by sequence model

Sub-pathway: N(2)-acetyl-L-ornithine from L-glutamate
Step 2 of 4: Acetylglutamate kinase, gene argB (RoseRS_4053), UniProt A5V0J4, EC 2.7.2.8
  N-acetyl-L-glutamate + ATP = N-acetyl-L-glutamyl 5-phosphate + ADP [RHEA:14629]
  Location: Cytoplasm
  Function: Catalyzes the ATP-dependent phosphorylation of N-acetyl-L-glutamate.
  Evidence for the pathway: by sequence model
